Lipopolysaccharides (part 37 of 46)
Homo sapiens, Comparative Toxicogenomics Database, MeSH D008070

- [S-(1,2-dichlorovinyl)cysteine affects the susceptibility to Lipopolysaccharides] which results in increased expression of TGFBR2 mRNA (PMID 35811015)
- [S-(1,2-dichlorovinyl)cysteine co-treated with Lipopolysaccharides] results in decreased expression of TGFBR2 mRNA (PMID 35811015)
- [S-(1,2-dichlorovinyl)cysteine affects the susceptibility to Lipopolysaccharides] which results in increased expression of TGM3 mRNA (PMID 35811015)
- [S-(1,2-dichlorovinyl)cysteine affects the susceptibility to Lipopolysaccharides] which results in increased expression of TGM5 mRNA (PMID 35811015)
- [S-(1,2-dichlorovinyl)cysteine co-treated with Lipopolysaccharides] results in decreased expression of TGM5 mRNA (PMID 35811015)
- [S-(1,2-dichlorovinyl)cysteine affects the susceptibility to Lipopolysaccharides] which results in increased expression of THAP8 mRNA (PMID 35811015)
- [S-(1,2-dichlorovinyl)cysteine co-treated with Lipopolysaccharides] results in decreased expression of THBS2 mRNA (PMID 35811015)
- [S-(1,2-dichlorovinyl)cysteine affects the susceptibility to Lipopolysaccharides] which results in increased expression of THBS4 mRNA (PMID 35811015)
- [S-(1,2-dichlorovinyl)cysteine affects the susceptibility to Lipopolysaccharides] which results in increased expression of THEM6 mRNA (PMID 35811015)
- [S-(1,2-dichlorovinyl)cysteine co-treated with Lipopolysaccharides] results in decreased expression of THEM6 mRNA (PMID 35811015)
- [nickel chloride co-treated with Lipopolysaccharides] results in increased secretion of THPO protein (PMID 18437699)
- [S-(1,2-dichlorovinyl)cysteine affects the susceptibility to Lipopolysaccharides] which results in increased expression of THYN1 mRNA (PMID 35811015)
- S-(1,2-dichlorovinyl)cysteine inhibits the reaction [Lipopolysaccharides results in increased expression of TIAM2 mRNA] (PMID 35811015)
- [S-(1,2-dichlorovinyl)cysteine affects the susceptibility to Lipopolysaccharides] which results in increased expression of TICAM2 mRNA (PMID 35811015)
- [S-(1,2-dichlorovinyl)cysteine affects the susceptibility to Lipopolysaccharides] which results in increased expression of TIFA mRNA (PMID 35811015)
- [S-(1,2-dichlorovinyl)cysteine co-treated with Lipopolysaccharides] results in increased expression of TIFA mRNA (PMID 35811015)
- S-(1,2-dichlorovinyl)cysteine inhibits the reaction [Lipopolysaccharides results in decreased expression of TIGD4 mRNA] (PMID 35811015)
- [S-(1,2-dichlorovinyl)cysteine affects the susceptibility to Lipopolysaccharides] which results in increased expression of TIGIT mRNA (PMID 35811015)
- [S-(1,2-dichlorovinyl)cysteine co-treated with Lipopolysaccharides] results in decreased expression of TIGIT mRNA (PMID 35811015)
- 2,5-dimethyl-4-benzoquinone inhibits the reaction [Lipopolysaccharides results in increased expression of TIMP1 protein] (PMID 31935363)
- 2-tert-butyl-4-quinone inhibits the reaction [Lipopolysaccharides results in increased expression of TIMP1 protein] (PMID 31935363)
- phenylbenzoquinone inhibits the reaction [Lipopolysaccharides results in increased expression of TIMP1 protein] (PMID 31935363)
- thymoquinone inhibits the reaction [Lipopolysaccharides results in increased expression of TIMP1 protein] (PMID 31935363)
- Lipopolysaccharides promotes the reaction [Propofol results in increased expression of TIMP2 mRNA] (PMID 35953652)
- [S-(1,2-dichlorovinyl)cysteine affects the susceptibility to Lipopolysaccharides] which results in increased expression of TIMP4 mRNA (PMID 35811015)
- [S-(1,2-dichlorovinyl)cysteine co-treated with Lipopolysaccharides] results in increased expression of TIMP4 mRNA (PMID 35811015)
- alisol B 23-acetate inhibits the reaction [Lipopolysaccharides results in decreased expression of TJP1 protein] (PMID 35774596)
- [bisphenol F co-treated with Lipopolysaccharides] results in decreased expression of TJP1 mRNA (PMID 34774955)
- [bisphenol F co-treated with Lipopolysaccharides] results in decreased expression of TJP1 protein (PMID 34774955)
- nitazoxanide inhibits the reaction [Lipopolysaccharides results in decreased expression of TJP1 protein] (PMID 38663798)
- tizoxanide inhibits the reaction [Lipopolysaccharides results in decreased expression of TJP1 protein] (PMID 38663798)
- [2,3',4,4',5-pentachlorobiphenyl co-treated with Lipopolysaccharides] results in decreased expression of TJP2 protein (PMID 22906770)
- [S-(1,2-dichlorovinyl)cysteine affects the susceptibility to Lipopolysaccharides] which results in increased expression of TJP2 mRNA (PMID 35811015)
- [S-(1,2-dichlorovinyl)cysteine affects the susceptibility to Lipopolysaccharides] which results in increased expression of TK2 mRNA (PMID 35811015)
- [S-(1,2-dichlorovinyl)cysteine affects the susceptibility to Lipopolysaccharides] which results in increased expression of TLCD3A mRNA (PMID 35811015)
- [S-(1,2-dichlorovinyl)cysteine affects the susceptibility to Lipopolysaccharides] which results in increased expression of TLE1P1 mRNA (PMID 35811015)
- 15-deoxy-delta(12,14)-prostaglandin J2 inhibits the reaction [Lipopolysaccharides results in increased expression of TLR2 mRNA] (PMID 20174873)
- Chitosan inhibits the reaction [Lipopolysaccharides results in decreased expression of TLR2 mRNA] (PMID 21329777)
- curdlan inhibits the reaction [Lipopolysaccharides results in decreased expression of TLR2 mRNA] (PMID 21329777)
- Lipopolysaccharides binds to and results in increased activity of TLR2 protein (PMID 12734376)
- Lycopene inhibits the reaction [Lipopolysaccharides results in increased expression of TLR2 protein] (PMID 22429818)
- Simvastatin inhibits the reaction [Lipopolysaccharides results in increased expression of TLR2 protein] (PMID 16443229)
- Tin Fluorides inhibits the reaction [Lipopolysaccharides results in increased expression of TLR2 mRNA] (PMID 28390203)
- Zymosan inhibits the reaction [Lipopolysaccharides results in decreased expression of TLR2 mRNA] (PMID 21329777)
- [S-(1,2-dichlorovinyl)cysteine co-treated with Lipopolysaccharides] results in decreased expression of TLR3 mRNA (PMID 35811015)
- 2,5-dimethyl-4-benzoquinone inhibits the reaction [Lipopolysaccharides results in increased expression of TLR4 protein] (PMID 31935363)
- 2-tert-butyl-4-quinone inhibits the reaction [Lipopolysaccharides results in increased expression of TLR4 protein] (PMID 31935363)
- 3-hydro-2,2,5,6-tetramethylpyrazine inhibits the reaction [Lipopolysaccharides results in increased expression of TLR4 protein] (PMID 32612008)
- [Acetaminophen co-treated with Lipopolysaccharides] results in increased expression of TLR4 mRNA (PMID 31059760)
- Acetylcysteine inhibits the reaction [Acrolein promotes the reaction [Lipopolysaccharides results in increased expression of TLR4 protein]] (PMID 36055550)
- Acrolein promotes the reaction [Lipopolysaccharides results in increased expression of TLR4 protein] (PMID 36055550)
- alisol B 23-acetate inhibits the reaction [Lipopolysaccharides results in increased expression of TLR4 protein] (PMID 35774596)
- Apigenin inhibits the reaction [Lipopolysaccharides results in increased expression of TLR4 protein] (PMID 36350155)
- bicalutamide inhibits the reaction [Dihydrotestosterone inhibits the reaction [Lipopolysaccharides results in increased expression of TLR4 mRNA]] (PMID 16317058)
- Chitosan inhibits the reaction [Lipopolysaccharides results in decreased expression of TLR4 mRNA] (PMID 21329777)
- curdlan inhibits the reaction [Lipopolysaccharides results in decreased expression of TLR4 mRNA] (PMID 21329777)
- Dihydrotestosterone inhibits the reaction [Lipopolysaccharides results in increased expression of TLR4 mRNA] (PMID 16317058)
- euxanthone inhibits the reaction [Lipopolysaccharides results in increased expression of TLR4 protein] (PMID 34655103)
- Fluorocarbons inhibits the reaction [Lipopolysaccharides results in increased secretion of TLR4 mRNA] (PMID 21933601)
- Lipopolysaccharides binds to and results in increased activity of TLR4 protein (PMID 12734376, 27385120)
- [Lipopolysaccharides binds to and results in increased activity of TLR4 protein] which results in increased expression of TNF mRNA (PMID 24035785)
- Lipopolysaccharides inhibits the reaction [morphine-3-glucuronide results in increased activity of TLR4 protein] (PMID 19833175)
- Lycopene inhibits the reaction [Lipopolysaccharides results in increased expression of TLR4 protein] (PMID 22429818)
- monophosphoryl lipid A inhibits the reaction [USP18 protein inhibits the reaction [Lipopolysaccharides results in increased expression of TLR4 protein]] (PMID 33930521)
- oxybutynin inhibits the reaction [Lipopolysaccharides results in increased expression of TLR4 protein] (PMID 38009396)
- phenylbenzoquinone inhibits the reaction [Lipopolysaccharides results in increased expression of TLR4 protein] (PMID 31935363)
- [Proteoglycans co-treated with Progesterone] inhibits the reaction [Lipopolysaccharides results in increased expression of TLR4 protein] (PMID 22314502)
- [Resveratrol co-treated with [Lipopolysaccharides binds to and results in increased activity of TLR4 protein]] results in increased secretion of TNF protein (PMID 24035785)
- Resveratrol inhibits the reaction [Lipopolysaccharides results in increased expression of TLR4 protein] (PMID 26497626)
- Resveratrol promotes the reaction [[Lipopolysaccharides binds to and results in increased activity of TLR4 protein] which results in increased expression of TNF mRNA] (PMID 24035785)
- Simvastatin inhibits the reaction [Lipopolysaccharides results in increased expression of TLR4 protein] (PMID 16443229)
- thymoquinone inhibits the reaction [Lipopolysaccharides results in increased expression of TLR4 protein] (PMID 31935363)
- Tin Fluorides inhibits the reaction [Lipopolysaccharides results in increased expression of TLR4 mRNA] (PMID 28390203)
- TLR4 affects the reaction [Lipopolysaccharides results in increased expression of VEGFA mRNA] (PMID 22087807)
- TLR4 protein affects the reaction [Lipopolysaccharides results in increased expression of VCAM1 mRNA] (PMID 27183587)
- TLR4 protein inhibits the reaction [Apigenin inhibits the reaction [Lipopolysaccharides results in increased expression of TNF protein]] (PMID 36350155)
- TLR4 protein inhibits the reaction [Apigenin inhibits the reaction [Lipopolysaccharides results in increased expression of TRAF6 protein]] (PMID 36350155)
- TLR4 protein mutant form affects the susceptibility to Lipopolysaccharides (PMID 10835634)
- TLR4 protein results in increased susceptibility to Lipopolysaccharides (PMID 21383675)
- USP18 protein inhibits the reaction [Lipopolysaccharides results in increased expression of TLR4 protein] (PMID 33930521)
- Zymosan inhibits the reaction [Lipopolysaccharides results in decreased expression of TLR4 mRNA] (PMID 21329777)
- [S-(1,2-dichlorovinyl)cysteine affects the susceptibility to Lipopolysaccharides] which results in increased expression of TLR7 mRNA (PMID 35811015)
- [S-(1,2-dichlorovinyl)cysteine co-treated with Lipopolysaccharides] results in decreased expression of TLR7 mRNA (PMID 35811015)
- [S-(1,2-dichlorovinyl)cysteine affects the susceptibility to Lipopolysaccharides] which results in increased expression of TLR8 mRNA (PMID 35811015)
- [S-(1,2-dichlorovinyl)cysteine co-treated with Lipopolysaccharides] results in decreased expression of TLR8 mRNA (PMID 35811015)
- [S-(1,2-dichlorovinyl)cysteine co-treated with Lipopolysaccharides] results in decreased expression of TM4SF18 mRNA (PMID 35811015)
- [S-(1,2-dichlorovinyl)cysteine affects the susceptibility to Lipopolysaccharides] which results in increased expression of TM4SF20 mRNA (PMID 35811015)
- [S-(1,2-dichlorovinyl)cysteine co-treated with Lipopolysaccharides] results in increased expression of TM4SF20 mRNA (PMID 35811015)
- S-(1,2-dichlorovinyl)cysteine inhibits the reaction [Lipopolysaccharides results in decreased expression of TMC4 mRNA] (PMID 35811015)
- [S-(1,2-dichlorovinyl)cysteine affects the susceptibility to Lipopolysaccharides] which results in increased expression of TMC6 mRNA (PMID 35811015)
- [S-(1,2-dichlorovinyl)cysteine co-treated with Lipopolysaccharides] results in decreased expression of TMC6 mRNA (PMID 35811015)
- [S-(1,2-dichlorovinyl)cysteine affects the susceptibility to Lipopolysaccharides] which results in increased expression of TMC7 mRNA (PMID 35811015)
- [S-(1,2-dichlorovinyl)cysteine co-treated with Lipopolysaccharides] results in decreased expression of TMC7 mRNA (PMID 35811015)
- [S-(1,2-dichlorovinyl)cysteine affects the susceptibility to Lipopolysaccharides] which results in increased expression of TMC8 mRNA (PMID 35811015)
- S-(1,2-dichlorovinyl)cysteine inhibits the reaction [Lipopolysaccharides results in increased expression of TMCC2 mRNA] (PMID 35811015)
- [S-(1,2-dichlorovinyl)cysteine affects the susceptibility to Lipopolysaccharides] which results in increased expression of TMEFF1 mRNA (PMID 35811015)
- [S-(1,2-dichlorovinyl)cysteine affects the susceptibility to Lipopolysaccharides] which results in increased expression of TMEM121B mRNA (PMID 35811015)
- [S-(1,2-dichlorovinyl)cysteine co-treated with Lipopolysaccharides] results in decreased expression of TMEM121B mRNA (PMID 35811015)
- [S-(1,2-dichlorovinyl)cysteine affects the susceptibility to Lipopolysaccharides] which results in increased expression of TMEM140 mRNA (PMID 35811015)
- [S-(1,2-dichlorovinyl)cysteine affects the susceptibility to Lipopolysaccharides] which results in increased expression of TMEM150C mRNA (PMID 35811015)
- [S-(1,2-dichlorovinyl)cysteine co-treated with Lipopolysaccharides] results in decreased expression of TMEM150C mRNA (PMID 35811015)
- [S-(1,2-dichlorovinyl)cysteine affects the susceptibility to Lipopolysaccharides] which results in increased expression of TMEM154 mRNA (PMID 35811015)
- [S-(1,2-dichlorovinyl)cysteine affects the susceptibility to Lipopolysaccharides] which results in increased expression of TMEM156 mRNA (PMID 35811015)
- [S-(1,2-dichlorovinyl)cysteine co-treated with Lipopolysaccharides] results in decreased expression of TMEM156 mRNA (PMID 35811015)
- [S-(1,2-dichlorovinyl)cysteine affects the susceptibility to Lipopolysaccharides] which results in increased expression of TMEM169 mRNA (PMID 35811015)
- [S-(1,2-dichlorovinyl)cysteine co-treated with Lipopolysaccharides] results in decreased expression of TMEM169 mRNA (PMID 35811015)
- S-(1,2-dichlorovinyl)cysteine inhibits the reaction [Lipopolysaccharides results in increased expression of TMEM171 mRNA] (PMID 35811015)
- [S-(1,2-dichlorovinyl)cysteine affects the susceptibility to Lipopolysaccharides] which results in increased expression of TMEM176A mRNA (PMID 35811015)
- [S-(1,2-dichlorovinyl)cysteine co-treated with Lipopolysaccharides] results in decreased expression of TMEM178A mRNA (PMID 35811015)
- [S-(1,2-dichlorovinyl)cysteine affects the susceptibility to Lipopolysaccharides] which results in increased expression of TMEM200C mRNA (PMID 35811015)
- [S-(1,2-dichlorovinyl)cysteine affects the susceptibility to Lipopolysaccharides] which results in increased expression of TMEM215 mRNA (PMID 35811015)
- [S-(1,2-dichlorovinyl)cysteine co-treated with Lipopolysaccharides] results in decreased expression of TMEM215 mRNA (PMID 35811015)
- [S-(1,2-dichlorovinyl)cysteine affects the susceptibility to Lipopolysaccharides] which results in increased expression of TMEM217 mRNA (PMID 35811015)
- [S-(1,2-dichlorovinyl)cysteine affects the susceptibility to Lipopolysaccharides] which results in increased expression of TMEM221 mRNA (PMID 35811015)
- [S-(1,2-dichlorovinyl)cysteine co-treated with Lipopolysaccharides] results in decreased expression of TMEM221 mRNA (PMID 35811015)
- [S-(1,2-dichlorovinyl)cysteine affects the susceptibility to Lipopolysaccharides] which results in increased expression of TMEM232 mRNA (PMID 35811015)
- [S-(1,2-dichlorovinyl)cysteine affects the susceptibility to Lipopolysaccharides] which results in increased expression of TMEM253 mRNA (PMID 35811015)
- [S-(1,2-dichlorovinyl)cysteine co-treated with Lipopolysaccharides] results in increased expression of TMEM253 mRNA (PMID 35811015)
- [S-(1,2-dichlorovinyl)cysteine co-treated with Lipopolysaccharides] results in decreased expression of TMEM271 mRNA (PMID 35811015)
- S-(1,2-dichlorovinyl)cysteine inhibits the reaction [Lipopolysaccharides results in decreased expression of TMEM273 mRNA] (PMID 35811015)
- [S-(1,2-dichlorovinyl)cysteine co-treated with Lipopolysaccharides] results in decreased expression of TMEM37 mRNA (PMID 35811015)
- [S-(1,2-dichlorovinyl)cysteine affects the susceptibility to Lipopolysaccharides] which results in increased expression of TMEM40 mRNA (PMID 35811015)
- [S-(1,2-dichlorovinyl)cysteine co-treated with Lipopolysaccharides] results in increased expression of TMEM40 mRNA (PMID 35811015)
- [S-(1,2-dichlorovinyl)cysteine affects the susceptibility to Lipopolysaccharides] which results in increased expression of TMEM47 mRNA (PMID 35811015)
- [S-(1,2-dichlorovinyl)cysteine affects the susceptibility to Lipopolysaccharides] which results in increased expression of TMEM86A mRNA (PMID 35811015)
- [S-(1,2-dichlorovinyl)cysteine co-treated with Lipopolysaccharides] results in decreased expression of TMEM86A mRNA (PMID 35811015)
- [S-(1,2-dichlorovinyl)cysteine affects the susceptibility to Lipopolysaccharides] which results in increased expression of TMEM87B mRNA (PMID 35811015)
- [S-(1,2-dichlorovinyl)cysteine co-treated with Lipopolysaccharides] results in decreased expression of TMEM87B mRNA (PMID 35811015)
- [S-(1,2-dichlorovinyl)cysteine affects the susceptibility to Lipopolysaccharides] which results in increased expression of TMEM88 mRNA (PMID 35811015)
- [S-(1,2-dichlorovinyl)cysteine co-treated with Lipopolysaccharides] results in increased expression of TMEM88 mRNA (PMID 35811015)
- S-(1,2-dichlorovinyl)cysteine inhibits the reaction [Lipopolysaccharides results in decreased expression of TMEM92-AS1 mRNA] (PMID 35811015)
- [S-(1,2-dichlorovinyl)cysteine affects the susceptibility to Lipopolysaccharides] which results in increased expression of TMOD2 mRNA (PMID 35811015)
- [S-(1,2-dichlorovinyl)cysteine affects the susceptibility to Lipopolysaccharides] which results in increased expression of TMPRSS11F mRNA (PMID 35811015)
- [S-(1,2-dichlorovinyl)cysteine co-treated with Lipopolysaccharides] results in increased expression of TMPRSS11F mRNA (PMID 35811015)
- [S-(1,2-dichlorovinyl)cysteine affects the susceptibility to Lipopolysaccharides] which results in increased expression of TMPRSS11GP mRNA (PMID 35811015)
- [S-(1,2-dichlorovinyl)cysteine affects the susceptibility to Lipopolysaccharides] which results in increased expression of TMPRSS15 mRNA (PMID 35811015)
- [S-(1,2-dichlorovinyl)cysteine co-treated with Lipopolysaccharides] results in increased expression of TMPRSS15 mRNA (PMID 35811015)
- [S-(1,2-dichlorovinyl)cysteine co-treated with Lipopolysaccharides] results in increased expression of TMPRSS5 mRNA (PMID 35811015)
- [S-(1,2-dichlorovinyl)cysteine affects the susceptibility to Lipopolysaccharides] which results in increased expression of TMPRSS6 mRNA (PMID 35811015)
- [S-(1,2-dichlorovinyl)cysteine affects the susceptibility to Lipopolysaccharides] which results in increased expression of TMT1B mRNA (PMID 35811015)
- [S-(1,2-dichlorovinyl)cysteine co-treated with Lipopolysaccharides] results in increased expression of TNC mRNA (PMID 35811015)
- S-(1,2-dichlorovinyl)cysteine inhibits the reaction [Lipopolysaccharides results in increased expression of TNC mRNA] (PMID 35811015)
- 10-methyl-3-(6-methylpyridin-3-yl)-9,10,11,12-tetrahydro-8H-(1,4)diazepino(5',6'-4,5)thieno(3,2-f)quinolin-8-one inhibits the reaction [Lipopolysaccharides results in increased expression of TNF protein] (PMID 28629242)
- 11-deoxyprostaglandin E1 inhibits the reaction [Lipopolysaccharides results in increased expression of TNF] (PMID 9298541)
- 1,24-dihydroxyvitamin D2 inhibits the reaction [Lipopolysaccharides results in increased expression of TNF mRNA] (PMID 11135059)
- 1,24-dihydroxyvitamin D2 inhibits the reaction [Lipopolysaccharides results in increased expression of TNF protein] (PMID 11135059)
- 1,3-dimethylthiourea inhibits the reaction [Lipopolysaccharides results in increased expression of TNF mRNA] (PMID 9851740)
- 15-deoxy-delta(12,14)-prostaglandin J2 inhibits the reaction [Lipopolysaccharides results in increased expression of TNF mRNA] (PMID 12604364)
- 15-keto-5,8,11,13-eicosatetraenoic acid inhibits the reaction [Lipopolysaccharides results in increased expression of TNF mRNA] (PMID 25450232)
- 16,16-Dimethylprostaglandin E2 inhibits the reaction [Lipopolysaccharides results in increased expression of TNF] (PMID 9298541)
- [17 alpha-Hydroxyprogesterone Caproate co-treated with Lipopolysaccharides] results in increased expression of TNF protein (PMID 16318612)
- 1-phenyl-6,7-dihydroxy-isochroman inhibits the reaction [Lipopolysaccharides results in increased expression of TNF protein] (PMID 21269535)
- 2-(1'H-indole-3'-carbonyl)thiazole-4-carboxylic acid methyl ester affects the reaction [Lipopolysaccharides affects the expression of TNF protein] (PMID 24749687)
- 2,2',4,4'-tetrabromodiphenyl ether inhibits the reaction [Lipopolysaccharides results in increased secretion of TNF protein] (PMID 19211157)
- 2-(4-((dimethylamino)carbonyl)-3-fluorophenyl)-alpha,alpha-dimethyl-N-1,3,4-thiadiazol-2-yl-5H-(1)benzopyrano(2,3-b)pyridin-5-acetamide inhibits the reaction [Lipopolysaccharides results in increased expression of TNF protein] (PMID 21899328)
- 2'-hydroxyflavanone inhibits the reaction [Lipopolysaccharides results in increased secretion of TNF protein] (PMID 32800949)
- 3,4-dihydroxyphenylethanol promotes the reaction [Lipopolysaccharides results in increased expression of TNF mRNA] (PMID 25866079)
- 3,4-dihydroxyphenylethanol promotes the reaction [Lipopolysaccharides results in increased secretion of TNF protein] (PMID 25866079)
- 4-(3-Butoxy-4-methoxybenzyl)-2-imidazolidinone inhibits the reaction [Lipopolysaccharides results in increased expression of TNF protein] (PMID 9004165)
- 4-methylhistamine inhibits the reaction [Lipopolysaccharides results in increased expression of TNF protein] (PMID 12538815)
- 5-2-(4-((ethylmethylamino)carbonyl)-3-fluorophenyl)-alpha,alpha-dimethyl-N-1,3,4-thiadiazol-2-yl-5H-(1)benzopyrano(2,3-b)pyridin-5-acetamide inhibits the reaction [Lipopolysaccharides results in increased expression of TNF protein] (PMID 21899328)
- [6-bromoindirubin-3'-oxime co-treated with Methotrexate] inhibits the reaction [Lipopolysaccharides results in increased secretion of TNF protein] (PMID 19727391)
- 6-formylindolo(3,2-b)carbazole affects the reaction [Lipopolysaccharides affects the expression of TNF protein] (PMID 24749687)
- 6-hydroxy-2,5,7,8-tetramethylchroman-2-carboxylic acid inhibits the reaction [Lipopolysaccharides results in increased secretion of TNF protein] (PMID 29217270)
- 8-Hydroxy-2-(di-n-propylamino)tetralin inhibits the reaction [Lipopolysaccharides results in increased secretion of TNF protein] (PMID 15802305)
- acanthoic acid inhibits the reaction [[Ethanol co-treated with Lipopolysaccharides] results in increased expression of TNF mRNA] (PMID 28964808)
- [Acetaminophen co-treated with Lipopolysaccharides] results in increased expression of TNF mRNA (PMID 31059760)
- Acetylcysteine inhibits the reaction [Acrolein promotes the reaction [Lipopolysaccharides results in increased expression of TNF mRNA]] (PMID 36055550)
- Acetylcysteine inhibits the reaction [Lipopolysaccharides promotes the reaction [Acrolein results in increased expression of TNF mRNA]] (PMID 36055550)
- Acetylcysteine inhibits the reaction [Lipopolysaccharides results in increased expression of TNF mRNA] (PMID 21424515, 9721806)
- Acetylcysteine inhibits the reaction [Lipopolysaccharides results in increased expression of TNF protein] (PMID 9721806)
- Acrolein promotes the reaction [Lipopolysaccharides results in increased expression of TNF mRNA] (PMID 36055550)
- Adenosine Triphosphate inhibits the reaction [Lipopolysaccharides results in increased expression of TNF protein] (PMID 17707769)
- AH 13205 affects the reaction [Lipopolysaccharides results in increased expression of TNF] (PMID 9298541)
- AH 23848 inhibits the reaction [Lipopolysaccharides results in increased expression of TNF] (PMID 9298541)
- [Albuterol co-treated with Theophylline] inhibits the reaction [Lipopolysaccharides results in increased expression of TNF mRNA] (PMID 20388727)
- Albuterol inhibits the reaction [Lipopolysaccharides results in increased expression of TNF mRNA] (PMID 20388727)
- Albuterol inhibits the reaction [Lipopolysaccharides results in increased expression of TNF protein] (PMID 8937731)
- Albuterol inhibits the reaction [Lipopolysaccharides results in increased secretion of TNF protein] (PMID 20388727)
- Albuterol promotes the reaction [Theophylline inhibits the reaction [Lipopolysaccharides results in increased secretion of TNF protein]] (PMID 20388727)
- alisol B 23-acetate inhibits the reaction [Lipopolysaccharides results in increased expression of TNF protein] (PMID 35774596)
- alpha-boswellic acid inhibits the reaction [Lipopolysaccharides results in increased expression of TNF protein] (PMID 34197882)
- alpha-cyano-(3,4-dihydroxy)-N-benzylcinnamide promotes the reaction [daphnetin inhibits the reaction [Lipopolysaccharides results in increased secretion of TNF protein]] (PMID 37209277)
- alpha-Tocopherol inhibits the reaction [Lipopolysaccharides results in increased expression of TNF protein] (PMID 11805214)
- Alprostadil inhibits the reaction [Lipopolysaccharides results in increased expression of TNF] (PMID 9298541)
- Amino Acids, Peptides, and Proteins inhibits the reaction [Lipopolysaccharides results in increased expression of TNF mRNA] (PMID 22003094)
- Amrinone inhibits the reaction [Lipopolysaccharides results in increased expression of TNF protein] (PMID 9004165)
- apigenin-6,8-di-C-glycopyranoside inhibits the reaction [Lipopolysaccharides results in increased secretion of TNF protein] (PMID 29567563)
- Apigenin analog inhibits the reaction [Acrolein promotes the reaction [Lipopolysaccharides results in increased expression of TNF mRNA]] (PMID 36055550)
- Apigenin analog inhibits the reaction [Lipopolysaccharides promotes the reaction [Acrolein results in increased expression of TNF mRNA]] (PMID 36055550)
- Apigenin inhibits the reaction [Acrolein promotes the reaction [Lipopolysaccharides results in increased expression of TNF mRNA]] (PMID 36055550)
- Apigenin inhibits the reaction [Lipopolysaccharides promotes the reaction [Acrolein results in increased expression of TNF mRNA]] (PMID 36055550)
- Apigenin inhibits the reaction [Lipopolysaccharides results in increased expression of TNF protein] (PMID 36350155)
- Arachidonic Acid inhibits the reaction [Lipopolysaccharides results in increased expression of TNF mRNA] (PMID 15684433)
- arzanol inhibits the reaction [Lipopolysaccharides results in increased secretion of TNF protein] (PMID 17315926)
- Aspirin inhibits the reaction [Lipopolysaccharides results in increased expression of TNF protein] (PMID 10328874)
- Aspirin inhibits the reaction [Lipopolysaccharides results in increased secretion of TNF protein] (PMID 15379866)
- Atorvastatin promotes the reaction [Lipopolysaccharides results in increased secretion of TNF protein] (PMID 16387846)
- bardoxolone methyl promotes the reaction [Lipopolysaccharides results in increased expression of and results in increased secretion of TNF protein] (PMID 26918785)
- bardoxolone methyl promotes the reaction [Lipopolysaccharides results in increased expression of TNF mRNA] (PMID 26918785)
- Beclomethasone inhibits the reaction [Lipopolysaccharides results in increased expression of TNF protein] (PMID 8937731)
- Benzo(a)pyrene affects the reaction [Lipopolysaccharides results in increased secretion of TNF protein] (PMID 17092623)
- Berberine inhibits the reaction [Lipopolysaccharides results in increased expression of and results in increased secretion of TNF protein] (PMID 40010574)
- Berberine inhibits the reaction [Lipopolysaccharides results in increased expression of TNF mRNA] (PMID 40010574)
- betulin inhibits the reaction [Lipopolysaccharides results in increased expression of TNF protein] (PMID 34500009)
- Bezafibrate affects the susceptibility to [Lipopolysaccharides results in increased secretion of TNF protein] (PMID 11893366)
- [bisphenol F co-treated with Lipopolysaccharides] results in increased expression of TNF mRNA (PMID 34774955)
- boric acid inhibits the reaction [Lipopolysaccharides results in increased expression of TNF mRNA] (PMID 18755394)
- boric acid inhibits the reaction [Lipopolysaccharides results in increased secretion of TNF protein] (PMID 18755394)
- Bresol inhibits the reaction [Lipopolysaccharides results in increased expression of TNF protein] (PMID 21854221)
- Bucladesine inhibits the reaction [Lipopolysaccharides results in increased expression of TNF mRNA] (PMID 20388727)
- Bucladesine inhibits the reaction [Lipopolysaccharides results in increased expression of TNF protein] (PMID 12538815)
- Bucladesine inhibits the reaction [Lipopolysaccharides results in increased secretion of TNF protein] (PMID 20388727)
- Bungarotoxins inhibits the reaction [Nicotine inhibits the reaction [Lipopolysaccharides results in increased secretion of TNF mRNA]] (PMID 21606497)
- butaprost inhibits the reaction [Lipopolysaccharides results in increased expression of TNF] (PMID 9298541)
- Buthionine Sulfoximine promotes the reaction [Lipopolysaccharides results in increased expression of TNF mRNA] (PMID 18755394)
